Ligand: lonafarnib
Type: synthetic organic, approved drug

Targets:
- HRAS [HRAS] (inhibitor, inhibition; pIC50 8.7; human; PMID 9810004)
- KRAS [KRAS] (inhibitor, inhibition; pIC50 8.3; human; PMID 9810004)
- NRAS [NRAS] (inhibitor, inhibition; pIC50 8.6; human; PMID 9810004)